Glycerol degradation via glycerol kinase pathway in Mycobacterium tuberculosis (strain ATCC 25618 / H37Rv)

Class: Polyol metabolism

Sub-pathway: sn-glycerol 3-phosphate from glycerol
Step 1 of 1: Glycerol kinase, gene glpK (Rv3696c), UniProt P9WPK1, EC 2.7.1.30
  glycerol + ATP = sn-glycerol 3-phosphate + ADP + H(+) [RHEA:21644]
  Regulation: Inhibited by fructose 1,6-bisphosphate (FBP).
  Evidence for the pathway: by sequence model
